MNXR205993: reaction in the MetaNetX namespace

Reaction: diglyceride + H2O = R total + 1-octadecanoylglycerol
Not balanced or not checked.

The same reaction in each source database:
- VMH LPS6e: Water + diglyceride => h + R total + 1-Stearoylglycerol
